Reaction: NAD+ + H2O + Crotonaldehyde <-> NADH + H+ + 2-Butenoate (SABIO-RK)
MetaNetX Reaction: MNXR132954

Homo sapiens: long-chain-aldehyde dehydrogenase (EC 1.2.1.48). Source: Human liver fatty aldehyde dehydrogenase: microsomal localization, purification, and biochemical characterization (PMID 9133646).
  H2O + NAD+ + Crotonaldehyde => 2-Butenoate + NADH; tissue liver; pH 9.8, 37 °C; Vmax/Km(Crotonaldehyde) 0.1667 l g^-1 s^-1, Km(Crotonaldehyde) 0.0008 M, Vmax 0.0001 mol s^-1 g^-1, concentration(NAD+) 0.0015 M, concentration(unknown compound) 0.01 mg/ml